Dolichyl D-xylosyl phosphate (cpd11821) in ModelSEED biochemistry

formula C30H52O8P, charge -1, mass 571.0

KEGG C01191

Formed in:
- UDP-xylose + Dolichyl phosphate <=> UDP + Dolichyl D-xylosyl phosphate (rxn06003, EC 2.4.2.32)
Consumed in:
- Protein + Dolichyl D-xylosyl phosphate <=> H+ + Dolichyl phosphate + D-Xylosylprotein (rxn06363, EC 2.4.2.33)
- Dolichyl D-xylosyl phosphate + Protein serine <=> H+ + Dolichyl phosphate + D-Xylosylprotein (rxn11568, EC 2.4.2.33)
- Dolichyl D-xylosyl phosphate + L-seryl-[protein] <=> H+ + Dolichyl phosphate + 3-O-(beta-D-xylosyl)-L-seryl-[protein] (rxn49203)